Possible Homo sapiens genes, matched automatically to the figure's text: TG, FAS, PC

Caption: The lipidomic analyses of dengue virus infected C6/36 mosquito cells suggest several metabolic pathways that may be significantly up regulated during infection. The grey dashed line highlights specific pathways of interest. Black arrows highlight reactions suggested by the lipidomic data and grey arrows represent reactions not observed in the data. Metabolites highlighted in boxes (solid line) are up regulated (white) or down regulated (grey) in DENV infected mosquito cells. 1. Through the recruitment and activation of FAS, DENV stimulates de novo phospholipid biosynthesis in the replication complex . 2. Inhibition of this process with C75 disrupts the cellular lipid repertoire in mosquito cells to be unfavorable for virus replication. 3. The lipidomic analyses reveal an up regulation of fatty acids such as palmitic (C16) and stearic (C18) acid. These fatty acids are intermediates in the biosynthesis of phospholipids, which is up regulated during DENV infection. Interestingly, in DENV infected cells the prevalent phospholipids primarily consist of C16 and C18 unsaturated acyl chains. Very long chain fatty acids are not significantly up regulated during infection. 4. FAS activity also stimulates de novo sphingolipid biosynthesis. In the lipidomic analyses, the up regulation of intermediates such as N-palmitoylesphingosine suggests sphingolipid biosynthesis is activated during DENV infection. Specifically, SM and CER are enriched in DENV infected cells. Alternately, the up regulation in CER (and DG) during infection could result from the degradation of SM through the activity of sphingomyelinases (Smase). The resulting CER and DG could be redirected into several signaling pathways or be utilized for de novo phospholipid biosynthesis. The glycopshingolipids, GlcCER and GalCER are down regulated during DENV infection, which suggest that they are catabolized to produce CER. 5. Lipidomic analyses also suggest the up regulation of triacylglycerol catabolism (Lipolysis) in DENV infected cells. This pathway results in the generation of MG, DG and palmitic acid. These intermediates are all up regulated in DENV infected cells and could be utilized for downstream signaling or de novo phospholipid biosynthesis. It has also been shown that TG catabolism is necessary for mitochondrial β-oxidation during DENV infection . 6. Elevated levels of LPC in DENV infected cells also suggest activation of PC hydrolysis by PLA2. This enzyme is activated during DENV infection. The elevated levels of other phospholipids such as PA, PI, PE, PG as well as PC suggest that the CDG-DG pathway for phospholipid biosynthesis could also be activated. FAS, fatty acid synthase; DENV, dengue virus; C75, inhibitor of FAS; SM, sphingomyelin; CER, ceramide; MG, monoacylglycerol; DG, diacylglycerol; TG, triacylglycerol; LPC, lysophosphatidylcholine; PLA2, phospholipase A2; PA, phosphatidic acid; PI, phosphatidylinositol; PE, phosphatidylethanolamine; PG, phosphatidylglycerol; PC, phosphatidylcholine.
Paper: Dengue Virus Infection Perturbs Lipid Homeostasis in Infected Mosquito Cells. Rushika Perera, et al. PLoS Pathog. 2012 Mar;8(3):e1002584. PMC3310792, F8
Pathway figure: Dengue Virus Infection Perturbs Lipid Homeostasis in Infected Mosquito Cells
